N-acetylmuramoyl-(N-acetyl-D-glucosamine)-L-alanyl-D-glutamyl-L-lysyl-D-alanyl-D-alanine-diphosphoundecaprenol (cpd16219) in ModelSEED biochemistry

Formed in:
- UDP-N-acetylglucosamine + N-acetylmuramoyl-L-alanyl-D-glutamyl-L-lysyl-D-alanyl-D-alanine-diphosphoundecaprenol <=> UDP + N-acetylmuramoyl-(N-acetyl-D-glucosamine)-L-alanyl-D-glutamyl-L-lysyl-D-alanyl-D-alanine-diphosphoundecaprenol (rxn11255)
Consumed in:
- D-Aspartate + N-acetylmuramoyl-(N-acetyl-D-glucosamine)-L-alanyl-D-glutamyl-L-lysyl-D-alanyl-D-alanine-diphosphoundecaprenol <=> L-Alanine + Bactoprenyl diphosphate + PG (rxn11312)